3-oxoisopentadecanoyl-CoA (cpd40301) in ModelSEED biochemistry

formula C36H58N7O18P3S, charge -4; SMILES CC(C)CCCCCCCCCC(=O)CC(=O)SCCNC(=O)CCNC(=O)[C@H](O)C(C)(C)COP(=O)([O-])OP(=O)([O-])OC[C@H]1O[C@@H](n2cnc3c(N)ncnc32)[C@H](O)[C@@H]1OP(=O)([O-])[O-]; InChIKey MAMJAMHAMPVLFR-VTINEICCSA-J

Synonyms: 13-methyl-3-oxomyristoyl-CoA(4-); 13-methyl-3-oxomyristoyl-coenzyme A(4-); 13-methyl-3-oxotetradecanoyl-CoA(4-); 13-methyl-3-oxotetradecanoyl-coenzyme A(4-); 3'-phosphonatoadenosine 5'-{3-[(3R)-3-hydroxy-4-{[3-({2-[(13-methyl-3-oxotetradecanoyl)sulfanyl]ethyl}amino)-3-oxopropyl]amino}-2,2-dimethyl-4-oxobutyl] diphosphate}; 3-oxoisopentadecanoyl-coenzyme A(4-)

ChEBI 71430

Formed in:
- H+ + Malonyl-CoA + 11-methyldodecanoyl-CoA <=> CoA + CO2 + 3-oxoisopentadecanoyl-CoA (rxn50371)
- NADP + 3-hydroxyisopentadecanoyl-CoA <=> NADPH + H+ + 3-oxoisopentadecanoyl-CoA (rxn50373)